Category: Malignant neoplasm of lung
Organism: Homo sapiens
Source: DisGeNet, disease

Members (236):
A2M, ACE, ACSM1, ACTB, ADA, ADAM28, AKT1, ALX4, ANK3, ANKRD18A, ANXA2, APC, APOA1, APOC3, APOE, ATG101, ATOX1, AVPI1, AZGP1, BAP1, BCL2L1, BECN1, BHLHE41, BIRC5, BRAF, BRCA2, CA12, CALML3, CASP8, CCL18, CCN1, CCN2, CCND1, CCND2, CCNG1, CD274, CDH13, CDKN1A, CDKN1B, CDKN1C, CDKN2A, CEACAM1, CES1, CHEK2, CHRNA2, CHRNA3, CHRNA5, CHRNA7, CHRNB4, CHST15
CLCA2, CLPTM1L, CLTB, COL6A1, COX17, CPE, CRP, CTNNB1, CWH43, CXCL14, CYP1A2, CYP1B1, CYP24A1, CYP2A6, CYP2E1, DAB2IP, DAPK1, DDR1, DLEC1, DNAI7, DNASE1L3, DNMT3A, DOK1, DOK2, DOK3, DPYD, EAF2, EEF2, EFEMP1, EFNB2, EGFR, EGR1, EHMT2, EMX2, EPHX1, ERBB2, ERBB3, ERCC1, ERCC6, ERGIC3, ESR1, FAS, FASLG, FGF9, FGFR1, FGFR2, FHIT, FOS, FOSB, FOSL2
FOXM1, GAST, GATA6, GC, GCLC, GJA1, GJB1, GPX1, GPX3, GRB7, GSTM1, GSTP1, GSTT1, HES1, HEY1, HILPDA, HMOX1, HRAS, HTRA1, ID3, IDS, IER2, IFNG, IGBP1, IKBKG, IL10, IL1B, IL1R2, IL2, IL24, IL6, IQSEC1, IRF1, JAG1, JUN, JUNB, JUND, KRAS, LMNTD1, MAP2K7, MAP3K8, MAP4K4, MAPK1, MAPK14, MAPK3, MARCKS, MCL1, MET, MMP1, MMP10
MPO, MPP1, MTHFR, MYC, NFYA, NOS2, NOTCH2, NOTCH3, NPPA, NRG1, OGG1, PCNA, PDCD4, PDLIM4, PGGT1B, PIK3CA, PON1, PPBP, PPP2R1B, PRDX1, PRDX6, PRKN, PTEN, PTGIS, PTMA, PTPRT, PYCARD, RAD21, RAD52, RAF1, RAMP2, RARB, RASSF1, RCHY1, RICTOR, RIOX2, RIT1, RNASET2, ROBO1, RTEL1, RUNX3, SECISBP2L, SELENBP1, SELENOP, SERPINA1, SERPING1, SFTPB, SFTPD, SIDT2, SLC3A2
SLC67A1, SLC7A5, SLCO1B3, SMARCC1, SMC2, SND1, SOX2, SOX30, SOX9, SPP1, SPRY2, STAT5A, STIM1, STK11, STN1, TEP1, TERT, TFRC, TGFB1, TGFBR2, TLR4, TMEM45A, TNF, TP53, TP63, TP73, TSHR, TTR, TYMS, TYRP1, UGT2B17, USP18, VHL, WNT5A, WT1, XPC